NADPH(4-)
Type: small molecule
Organism: Homo sapiens
Identifier: CHEBI:57783

Curated causal relations that act on it:
1. G6PD (Glucose-6-phosphate 1-dehydrogenase) up-regulates the quantity of NADPH(4-) (small molecule) by chemical modification.
  Evidence (PMID 24769394; Homo sapiens): The major NADPH-producing enzymes in the cell are glucose-6-phosphate dehydrogenase (G6PD) and 6-phosphogluconate dehydrogenase (6PGD) in the pentose phosphate pathway (PPP), malic enzyme (ME) in the pyruvate cycling pathway, and isocitrate dehydrogenase (IDH) in the tricarboxylic acid (TCA) cycle
2. ME1 (NADP-dependent malic enzyme) up-regulates the quantity of NADPH(4-) (small molecule) by chemical modification.
  Evidence (PMID 24769394; Homo sapiens): The major NADPH-producing enzymes in the cell are glucose-6-phosphate dehydrogenase (G6PD) and 6-phosphogluconate dehydrogenase (6PGD) in the pentose phosphate pathway (PPP), malic enzyme (ME) in the pyruvate cycling pathway, and isocitrate dehydrogenase (IDH) in the tricarboxylic acid (TCA) cycle
3. ME2 (NAD-dependent malic enzyme, mitochondrial) up-regulates the quantity of NADPH(4-) (small molecule) by chemical modification.
  Evidence (PMID 24769394; Homo sapiens): The major NADPH-producing enzymes in the cell are glucose-6-phosphate dehydrogenase (G6PD) and 6-phosphogluconate dehydrogenase (6PGD) in the pentose phosphate pathway (PPP), malic enzyme (ME) in the pyruvate cycling pathway, and isocitrate dehydrogenase (IDH) in the tricarboxylic acid (TCA) cycle
4. PGD (6-phosphogluconate dehydrogenase, decarboxylating) up-regulates the quantity of NADPH(4-) (small molecule) by chemical modification.
  Evidence (PMID 24769394; Homo sapiens): The major NADPH-producing enzymes in the cell are glucose-6-phosphate dehydrogenase (G6PD) and 6-phosphogluconate dehydrogenase (6PGD) in the pentose phosphate pathway (PPP), malic enzyme (ME) in the pyruvate cycling pathway, and isocitrate dehydrogenase (IDH) in the tricarboxylic acid (TCA) cycle
5. NADP(3-) (small molecule) up-regulates the quantity of NADPH(4-) (small molecule) as its precursor.
  Evidence (PMID 33064660; Homo sapiens): Malic enzyme 1 (ME1) is a cytosolic protein that catalyzes the conversion of malate to pyruvate while concomitantly generating NADPH from NADP.
  Evidence (PMID 34775382; Homo sapiens): 6 PG undergoes oxidative decarboxylation by 6-phosphogluconate dehydrogenase (6PGD) producing Ru5P and the second NADPH molecule.
6. AKR1B1 (Aldo-keto reductase family 1 member B1) down-regulates the quantity of NADPH(4-) (small molecule) by chemical modification.
  Evidence (PMID 7851421; Homo sapiens): Based on studies in mouse, ADKR1B1 catalyzes the conversion of alpha-D-galactose (a-Gal) to galactitol
7. FASN (Fatty acid synthase) down-regulates the quantity of NADPH(4-) (small molecule) by chemical modification.
  Evidence (PMID 15507492; Homo sapiens): Human fatty acid synthase (FAS) is a complex homodimeric (552-kDa) enzyme that regulates the de novo biosynthesis of long-chain fatty acids. This cytosolic enzyme catalyzes the formation of 16 carbon (C16) palmitate, from acetyl-coenzyme A (acetyl-CoA) and malonyl-coenzyme A (malonyl-CoA) in the presence of NADPH.
8. GMPR (GMP reductase 1) down-regulates the quantity of NADPH(4-) (small molecule) by chemical modification.
  Evidence (PMID 33369428; Homo sapiens): The human GMPR enzyme maintains the intracellular balance between the adenine and guanine nucleotide pools. The chemical reaction of this enzyme proceeds by deamination and hydride transfer steps. In deamination, the thiol group of Cys186 reacts on C2 of 5GP to form an intermediate E-XMP. In the second step, nicotinamide moves adjacent to C2 of E-XMP to allow hydride ion transfer, resulting in the production of inosine-5′-monophosphate (IMP) (Figure S4).
9. MECR (Enoyl-[acyl-carrier-protein] reductase, mitochondrial) down-regulates the quantity of NADPH(4-) (small molecule) by chemical modification.
  Evidence (PMID 18479707; Homo sapiens): The mitochondrial FAS II pathway includes a 2-enoyl thioester reductase (ETR1), also known as MECR. This enzyme (MECR/ETR1, EC 1.3.1.38) catalyzes in the fatty acid elongation cycle in the last step, which is the NADPH-dependent reduction of the Cα–Cβ double bond of the enoyl–ACP substrate molecule (Fig. 1).
10. Mitochondrial 3-oxoacyl-[acyl-carrier-protein] reductase (complex: HSD17B8, CBR4) down-regulates the quantity of NADPH(4-) (small molecule) by chemical modification.
  Evidence (PMID 25203508; Homo sapiens): 3-Ketoacyl-acyl carrier protein (ACP) reductase (KAR) catalyses the second step of the mtFAS pathway (Fig. 1). Although all the other mtFAS enzymes identified thus far are encoded by single genes, human KAR (HsKAR) is a heterotetrametric α2β2 enzyme formed by two subunits, 17β-hydroxysteroid dehydrogenase type 8 (HSD17B8 or KE6, α-subunit) and carbonyl reductase type 4 (CBR4 or SDR45C1, β-subunit)